Relations of Homo sapiens SSX9P in Comparative Toxicogenomics Database, through Pathway Commons

SSX9P is affected by Arsenic [PMID 25304211]; aflatoxin B1 [PMID 30157460]; benzo[a]pyrene [PMID 27901495]; cadmium atom [PMID 35301059].